Saccharomyces cerevisiae S288C: enzymatic reactions outside pathways, EC 1.8

Source: YeastCyc

Reactions:
- a [protein]-L-methionine + an oxidized thioredoxin + H2O <=> a protein-L-methionine-(S)-S-oxide + a reduced thioredoxin (EC 1.8.4.11; RXN-8668)
   enzyme: peptide-methionine (S)-S-oxide reductase, encoded by MXR1 (YER042W)
- an [apo BCAA dehydrogenase E2 protein] N6-dihydrolipoyl-L-lysine + NAD+ <=> a [BCAA dehydrogenase E2 protein] N6-lipoyl-L-lysine + NADH + H+ (EC 1.8.1.4; RXN-7719)
   enzyme: dihydrolipoamide dehydrogenase, encoded by LPD1 (YFL018C)
- a protein-L-methionine-(R)-S-oxide + a reduced thioredoxin => a [protein]-L-methionine + an oxidized thioredoxin + H2O (EC 1.8.4.12; 1.8.4.12-RXN)
   enzyme: peptide-methionine (R)-S-oxide reductase, encoded by MXR2 (YCL033C)
- a [lipoyl-carrier protein]-N6-[(R)-dihydrolipoyl]-L-lysine + NAD+ => a [lipoyl-carrier protein]-N6-[(R)-lipoyl]-L-lysine + NADH + H+ (EC 1.8.1.4; 1.8.1.4-RXN)
   enzyme: dihydrolipoamide dehydrogenase, encoded by LPD1 (YFL018C)
- oxygen + 2 R'C(R)SH => R'C(R)S-S(R)CR' + hydrogen peroxide (EC 1.8.3.2; THIOL-OXIDASE-RXN)
   enzyme: thiol oxidase, encoded by ERO1 (YML130C); cofactors: FAD; Km oxygen 4 µM; evidence: experimental, PMID 16407158
- a [peroxiredoxin]-(S-hydroxy-S-oxocysteine) + ATP + a protein with reduced L-cysteine residues => a [peroxiredoxin]-(S-hydroxycysteine) + ADP + phosphate + a protein with a disulfide bond + H+ (EC 1.8.98.2; 1.8.98.2-RXN)
   enzyme: SulfiRedoXin, encoded by SRX1 (YKL086W)
- L-dehydro-ascorbate + 2 glutathione => L-ascorbate + glutathione disulfide (EC 1.8.5.1; 1.8.5.1-RXN)
   enzyme: glutathione dehydrogenase (ascorbate), encoded by GRX1 (YCL035C)
- 2 glutathione + a protein with a disulfide bond => glutathione disulfide + a protein with reduced L-cysteine residues (EC 1.8.4.2; PRODISULFREDUCT-RXN)
   enzyme: monothiol glutaredoxin, encoded by GRX3 (YDR098C), GRX5 (YPL059W)
   enzyme: protein-disulfide reductase (glutathione), encoded by GRX1 (YCL035C)
